pathway: Riboflavin metabolism

ModelSEED model template for microbial. Each reaction is followed by the functional roles that bring it into a model.

3 H2O + GTP => PPi + Formate + 2 H+ + 2,5-Diamino-6-(5'-phosphoribosylamino)-4-pyrimidineone (rxn00300; conditional)
  requires: GTP cyclohydrolase II (EC 3.5.4.25)
H2O + H+ + 2,5-Diamino-6-(5'-phosphoribosylamino)-4-pyrimidineone => NH3 + 5-Amino-6--5-phosphoribosylaminouracil (rxn02475; conditional)
  requires: (Diaminohydroxyphosphoribosylaminopyrimidine deaminase (EC 3.5.4.26) AND 5-amino-6-(5-phosphoribosylamino)uracil reductase (EC 1.1.1.193)) OR 2,5-diamino-6-ribitylamino-pyrimidinone 5-phosphate deaminase, fungal (EC 3.5.4.-) OR Pyrimidine deaminase archaeal predicted (EC 3.5.4.26)
NADP + 5-Amino-6--5-phosphoribitylaminouracil <=> NADPH + H+ + 5-Amino-6--5-phosphoribosylaminouracil (rxn02474; conditional)
  requires: 5-amino-6-(5-phosphoribosylamino)uracil reductase (EC 1.1.1.193)
O2 + 2 Quinol <=> 2 H2O + 2 Chinone (rxn01699; conditional)
  requires: monophenol monooxygenase (EC 1.14.18.1)
NADH + FMN + H+ => NAD + FMNH2 (rxn03974; conditional)
  requires: FMN reductase (EC 1.5.1.29)
ATP + FMN + H+ => PPi + FAD (rxn00122; conditional)
  requires: Riboflavin kinase (EC 2.7.1.26) AND FMN adenylyltransferase (EC 2.7.7.2)
H2O + FAD <=> AMP + FMN + 2 H+ (rxn00121; conditional)
H2O + FMN <=> Phosphate + Riboflavin (rxn00391; conditional)
ATP + Riboflavin <=> ADP + FMN + H+ (rxn00392; conditional)
  requires: Riboflavin kinase (EC 2.7.1.26) AND FMN adenylyltransferase (EC 2.7.7.2)
NADPH + FMN + H+ => NADP + FMNH2 (rxn03975; conditional)
CTP + Riboflavin <=> FMN + H+ + CDP (rxn14039; conditional)
H2O + 5-Amino-6--5-phosphoribitylaminouracil => Phosphate + 4--1-D-Ribitylamino-5-aminouracil (rxn05039; conditional)
4--1-D-Ribitylamino-5-aminouracil + 3-4-dihydroxy-2-butanone4-phosphate <=> 2 H2O + Phosphate + 6-7-Dimethyl-8--1-D-ribityllumazine (rxn03080; conditional)
  requires: 6,7-dimethyl-8-ribityllumazine synthase (EC 2.5.1.78)
2 6-7-Dimethyl-8--1-D-ribityllumazine => Riboflavin + 4--1-D-Ribitylamino-5-aminouracil (rxn00048; conditional)
  requires: Riboflavin synthase eubacterial/eukaryotic (EC 2.5.1.9) OR Riboflavin synthase archaeal (EC 2.5.1.9)
H2O + Riboflavin <=> H+ + Ribitol + Lumichrome (rxn01271; conditional)
D-Ribulose5-phosphate => Formate + H+ + 3-4-dihydroxy-2-butanone4-phosphate (rxn05040; conditional)
  requires: 3,4-dihydroxy-2-butanone 4-phosphate synthase (EC 4.1.99.12) AND GTP cyclohydrolase II (EC 3.5.4.25)
3 H2O + GTP <=> 2 Phosphate + 2 H+ + 2-Amino-5-formylamino-6-(5-phosphoribosylamino)pyrimidin-4(3H)-one (rxn05058; conditional)
H2O + 2-Amino-5-formylamino-6-(5-phosphoribosylamino)pyrimidin-4(3H)-one <=> Formate + H+ + 2,5-Diamino-6-(5'-phosphoribosylamino)-4-pyrimidineone (rxn16215; conditional)
O2 + FMNH2 => H2O + D-Erythrose4-phosphate + Dimethylbenzimidazole (rxn15951; conditional)
  requires: 5,6-dimethylbenzimidazole synthase (EC 1.13.11.79)
NADPH + FAD + H+ <=> NADP + FADH2 (rxn08459; conditional)